Olfr849 (MGI:MGI:3030683)
Organism: Mus musculus
Type: Gene Ontology causal activity model

Annotated activities:
- Or7g30 acts causally upstream of or within sensory perception of smell [sequence alignment: PMID 14611657]
- Or7g30 acts causally upstream of or within G protein-coupled receptor signaling pathway [sequence alignment: PMID 14611657]
- Or7g30 has olfactory receptor activity [sequence alignment: PMID 14611657]
Other statements:
- Or7g30 (located in membrane) [sequence alignment: PMID 14611657]